Organism: Homo sapiens
Source: ICELLNET complex, subfamily

Members (5):
- EDN1, EDN2, EDN3, EDNRA, EDNRB

Category: Vasoconstrictor peptide